MRPS34 (mitochondrial ribosomal protein S34)
Signalling relations curated in SPIKE. Organism: Homo sapiens.

- Interacts with: NFKBIL1 (Y2H) [PMID 17145710, 17353931]; DDX56 (IP) [PMID 17353931]; CRMP1 (Y2H) [PMID 16169070]; SPINK7 (Y2H) [PMID 12646258]; DDX21 (IP) [PMID 17353931]